Oxalate degradation in Rhodopseudomonas palustris (strain TIE-1)

Class: Metabolic intermediate degradation

Sub-pathway: CO(2) and formate from oxalate
Step 1 of 2: Formyl-CoA:oxalate CoA-transferase, gene frc (Rpal_2155), UniProt B3QBS6, EC 2.8.3.16
  formyl-CoA + oxalate = oxalyl-CoA + formate [RHEA:16545]
  Evidence for the pathway: by sequence model
